# Polyprotein P1234 (UniProt Q306W8, HMDBP12364); also called P1234, Non-structural polyprotein

Organism: Eastern equine encephalitis virus (strain PE-3.0815)
EC: 2.1.1.-, 2.7.7.-, 3.4.22.-, 3.6.1.15, 3.6.1.74, 3.6.4.13, 3.2.2.-, 2.7.7.19, 2.7.7.48
Specific function: Inactive precursor of the viral replicase, which is activated by cleavages carried out by the viral protease nsP2.The early replication complex formed by the polyprotein P123 and nsP4 synthesizes the minus-strand RNAs (antigenome) (By similarity). Polyprotein P123 is a short-lived polyprotein that accumulates during early stage of infection (Probable). As soon P123 is cleaved into mature proteins, the plus-strand RNAs synthesis begins (By similarity).The early replication complex formed by the polyprotein P123' and nsP4 synthesizes minus-strand RNAs (antigenome) (Probable). Polyprotein P123' is a short-lived polyprotein that accumulates during early stage of infection (Probable). As soon P123' is cleaved into mature proteins, the plus-strand RNAs synthesis begins (Probable).Cytoplasmic capping enzyme that catalyzes two virus-specific reactions: methyltransferase and nsP1 guanylyltransferase (By similarity). mRNA-capping is necessary since all viral RNAs are synthesized in the cytoplasm, and host capping enzymes are restricted to the nucleus (Probable). The enzymatic reaction involves a covalent link between 7-methyl-GMP and nsP1, whereas eukaryotic capping enzymes form a covalent complex only with GMP (Probable). NsP1 capping consists in the following reactions: GTP is first methylated into 7-methyl-GMP and then is covalently linked to nsP1 to form the m7GMp-nsP1 complex from which 7-methyl-GMP complex is transferred to the mRNA to create the cap structure (By similarity). NsP1 is also needed for the initiation of the minus-strand RNAs synthesis (By similarity). Probably serves as a membrane anchor for the replication complex composed of nsP1-nsP4 (By similarity). Nsp1 is needed for the initiation of the minus-strand RNAs synthesis (By similarity). Palmitoylated nsP1 is remodeling host cell cytoskeleton, and induces filopodium-like structure formation at the surface of the host cell (By similarity).Multifunctional protein whose N-terminus is part of the RNA polymerase complex and displays NTPase, RNA triphosphatase and helicase activities (By similarity). NTPase and RNA triphosphatase are involved in viral RNA capping and helicase keeps a check on the dsRNA replication intermediates (By similarity). The C-terminus harbors a protease that specifically cleaves the polyproteins and releases the mature proteins (By similarity). Required for the shutoff of minus-strand RNAs synthesis (By similarity). Inhibits host translation to ensure maximal viral gene expression and evade host immune response (By similarity).Seems to be essential for minus-strand RNAs and subgenomic 26S mRNAs synthesis (By similarity). Displays mono-ADP-ribosylhydrolase activity (By similarity). ADP-ribosylation is a post-translational modification that controls various processes of the host cell and the virus probably needs to revert it for optimal viral replication (By similarity). Binds proteins of FXR and G3BP families and sequesters them into the viral RNA replication complexes thereby inhibiting the formation of host stress granules on viral mRNAs (By similarity). The nsp3-FXR and nsp3-G3BP complexes bind viral RNAs and probably orchestrate the assembly of viral replication complexes, thanks to the ability of G3BP and FXR family members to self-assemble and bind DNA (By similarity).Seems to be essential for minus-strand RNAs and subgenomic 26S mRNAs synthesis (By similarity). Displays mono-ADP-ribosylhydrolase activity (Probable). ADP-ribosylation is a post-translational modification that controls various processes of the host cell and the virus probably needs to revert it for optimal viral replication (Probable). Binds proteins of FXR and G3BP families and sequesters them into the viral RNA replication complexes thereby inhibiting the formation of host stress granules on viral mRNAs (Probable). The nsp3'-FXR and nsp3-G3BP complexes bind viral RNAs and probably orchestrate the assembly of viral replication complexes, thanks to the ability of G3BP and FXR family members to self-assemble and bind DNA (Probable).RNA dependent RNA polymerase (By similarity). Replicates genomic and antigenomic RNA by recognizing replications specific signals. The early replication complex formed by the polyprotein P123 and nsP4 synthesizes minus-strand RNAs (By similarity). The late replication complex composed of fully processed nsP1-nsP4 is responsible for the production of genomic and subgenomic plus-strand RNAs (By similarity).
Domains: A1pp; (PF01661), RdRP_2 (PF00978), Viral_helicase1 (PF01443), Vmethyltransf (PF01660), Peptidase_C9 (PF01707)

## Gene Ontology
Biological process: 7-methylguanosine mRNA capping; suppression by virus of host RNA polymerase II activity; viral RNA genome replication; transcription, DNA-dependent
Cellular component: membrane; host cell cytoplasmic vesicle membrane; host cell filopodium; host cell nucleus; host cell plasma membrane
Molecular function: ATP binding; RNA binding; cysteine-type peptidase activity; mRNA methyltransferase activity; metal ion binding; RNA-directed RNA polymerase activity; polynucleotide 5'-phosphatase activity; polynucleotide adenylyltransferase activity; nucleoside-triphosphatase activity; RNA helicase activity; GTP binding